2,2'-azobis(2-amidinopropane)
organism not stated, Comparative Toxicogenomics Database, MeSH C046728

2,2'-azobis(2-amidinopropane) results in increased metabolism of protein:
- APOB (PMID 14670006)

2,2'-azobis(2-amidinopropane) results in increased oxidation of protein:
- PTH (PMID 19455640)

Interactions in context:
- 7,8-dihydroneopterin inhibits the reaction [2,2'-azobis(2-amidinopropane) results in increased metabolism of APOB protein] (PMID 14670006)
- alpha-Tocopherol inhibits the reaction [2,2'-azobis(2-amidinopropane) results in increased metabolism of APOB protein] (PMID 14670006)
- 6-hydroxy-2,5,7,8-tetramethylchroman-2-carboxylic acid inhibits the reaction [2,2'-azobis(2-amidinopropane) results in increased oxidation of PTH protein] (PMID 19455640)
- Pyridoxine inhibits the reaction [2,2'-azobis(2-amidinopropane) results in increased oxidation of PTH protein] (PMID 19455640)

Effects on cell and tissue processes:
- 2,2'-azobis(2-amidinopropane) results in increased DNA modification (PMID 26785345)
- Plant Extracts inhibits the reaction [2,2'-azobis(2-amidinopropane) results in increased DNA modification] (PMID 26785345)
- 2,2'-azobis(2-amidinopropane) results in increased lipid catabolic process (PMID 9568736)
- glabridin inhibits the reaction [2,2'-azobis(2-amidinopropane) results in increased lipid catabolic process] (PMID 9568736)
- Vitamin E inhibits the reaction [2,2'-azobis(2-amidinopropane) results in increased lipid catabolic process] (PMID 9568736)
- 2,2'-azobis(2-amidinopropane) results in increased lipoprotein oxidation (PMID 9568736)
- [2,2'-azobis(2-amidinopropane) results in increased lipoprotein oxidation] which results in increased abundance of 5,6-epoxycholesterol (PMID 9568736)
- [2,2'-azobis(2-amidinopropane) results in increased lipoprotein oxidation] which results in increased abundance of 7-ketocholesterol (PMID 9568736)
- [2,2'-azobis(2-amidinopropane) results in increased lipoprotein oxidation] which results in increased abundance of cholest-5-en-3 beta,7 alpha-diol (PMID 9568736)
- glabridin inhibits the reaction [2,2'-azobis(2-amidinopropane) results in increased lipoprotein oxidation] (PMID 9568736)
- glabridin inhibits the reaction [[2,2'-azobis(2-amidinopropane) results in increased lipoprotein oxidation] which results in increased abundance of 5,6-epoxycholesterol] (PMID 9568736)
- glabridin inhibits the reaction [[2,2'-azobis(2-amidinopropane) results in increased lipoprotein oxidation] which results in increased abundance of 7-ketocholesterol] (PMID 9568736)
- glabridin inhibits the reaction [[2,2'-azobis(2-amidinopropane) results in increased lipoprotein oxidation] which results in increased abundance of cholest-5-en-3 beta,7 alpha-diol] (PMID 9568736)
- Vitamin E inhibits the reaction [2,2'-azobis(2-amidinopropane) results in increased lipoprotein oxidation] (PMID 9568736)
- 2,2'-azobis(2-amidinopropane) results in increased membrane lipid catabolic process (PMID 7767939)
- Pindolol inhibits the reaction [2,2'-azobis(2-amidinopropane) results in increased membrane lipid catabolic process] (PMID 7767939)
